MNXR197643: cyanidin 3-O-(6-O-glucosyl-2-O-xylosylgalactoside) 6'''-O-hydroxycinnamoyltransferase

Reaction: D-glucose + cyanidin 3-O-[6-O-feruloyl-beta-D-glucosyl-(1->6)]-[beta-D-xylosyl-(1->2)]-beta-D-galactoside + H(+) = cyanidin 3-O-(6-O-glucosyl-2-O-xylosylgalactoside) betaine + 1-O-[(E)-feruloyl]-beta-D-glucose
Mass and charge balanced.
Compounds:
- D-glucose (MNXM1364061; chebi:4167), C6H12O6, charge 0, SMILES OC[C@H]1OC(O)[C@H](O)[C@@H](O)[C@@H]1O
- cyanidin 3-O-[6-O-feruloyl-beta-D-glucosyl-(1->6)]-[beta-D-xylosyl-(1->2)]-beta-D-galactoside (MNXM1368272; metacycM:CPD-16529), C42H45O23, charge -1, SMILES COC1=CC(/C=C/C(=O)OC[C@H]2O[C@@H](OC[C@H]3O[C@H](OC4=CC5=C([O-])C=C([O-])C=C5[O+]=C4C4=CC=C(O)C(O)=C4)[C@H](O[C@@H]4OC[C@@H](O)[C@H](O)[C@H]4O)[C@@H](O)[C@H]3O)[C@H](O)[C@@H](O)[C@@H]2O)=CC=C1O
- H(+) (MNXM1; mnx:PROTON), H, charge 1, SMILES [H+]
- cyanidin 3-O-(6-O-glucosyl-2-O-xylosylgalactoside) betaine (MNXM1368532; chebi:77771), C32H38O20, charge 0, SMILES [O-]C1=CC(O)=CC2=[O+]C(C3=CC(O)=C(O)C=C3)=C(O[C@@H]3O[C@H](CO[C@@H]4O[C@H](CO)[C@@H](O)[C@H](O)[C@H]4O)[C@H](O)[C@H](O)[C@H]3O[C@@H]3OC[C@@H](O)[C@H](O)[C@H]3O)C=C12
- 1-O-[(E)-feruloyl]-beta-D-glucose (MNXM13920; chebi:81321), C16H20O9, charge 0, SMILES COC1=CC(/C=C/C(=O)O[C@@H]2O[C@H](CO)[C@@H](O)[C@H](O)[C@H]2O)=CC=C1O
EC numbers: 2.3.1.213 (cyanidin 3-O-(6-O-glucosyl-2-O-xylosylgalactoside) 6'''-O-hydroxycinnamoyltransferase)

The same reaction in each source database:
- MetaCyc RXN-15323: cyanidin 3-O-[beta-D-glucosyl-(1->6)]-[beta-D-xylosyl-(1->2)]-beta-D-galactoside + 1-O-feruloyl-beta-D-glucose => cyanidin 3-O-[6-O-feruloyl-beta-D-glucosyl-(1->6)]-[beta-D-xylosyl-(1->2)]-beta-D-galactoside + D-glucopyranose + H+
